Asf1a (anti-silencing function 1A histone chaperone)
Mus musculus, PhosphoSitePlus regulatory sites

Protein type: DNA repair, damage; Histone-binding
UniProt: Q9CQE6

Modified sites with a known effect (1):
- S166 phosphorylation: KLEDAESsNPNLQSL | process: cell differentiation, induced | PMID 28708136
